Pathway: adenosylcobalamin biosynthesis
Organism: Dehalococcoides mccartyi (strain ATCC BAA-2266 / KCTC 15142 / 195) (Dehalococcoides ethenogenes (strain 195))

Class: Cofactor biosynthesis

Member: Cobyric acid synthase, gene cobQ (DET0936), UniProt Q3Z7Y8
  Function: Catalyzes amidations at positions B, D, E, and G on adenosylcobyrinic A,C-diamide. NH(2) groups are provided by glutamine, and one molecule of ATP is hydrogenolyzed for each amidation.
  Evidence for the pathway: by sequence model
